beta-Oxidation in mitochondria
KEGG network variation map nt06020, Homo sapiens
Category: Pathway view; Lipid/glycolipid metabolism

Members:
Transport of carnitine (N00812): Carnitine(blood) -- SLC22A5 -> Carnitine
Transport of L-palmitoylcarnitine (N00814): Palmitoylcarnitine(out) -- SLC25A20 -> Palmitoylcarnitine(in)
beta-Oxidation, acyl-CoA synthesis (N00765): Palmitate -- (ACSL,ACSBG) >> CPT1A/B/C >> CPT2 -> Palmitoyl-CoA
beta-Oxidation (N00804): Acyl-CoA(n) -- (ACADM,ACADL,ACADVL,ACADS,ACADSB) >> ((ECHS1+HADH),HADHA) >> (ACAA2,HADHB,ACAT1) -> Acyl-CoA(n-2)

Diseases:
Disorders of mitochondrial fatty-acid oxidation (H00525)

Cross-references:
PATH: hsa00071
MD: hsa_M00086 hsa_M00087
